RPIA (ribose 5-phosphate isomerase A)
Signalling relations curated in SPIKE. Organism: Homo sapiens.

- Interacts with: FXR2 (IP) [PMID 16189514, 16713569]; NTAQ1 (Y2H) [PMID 16189514, 17145710]; NIF3L1 (IP) [PMID 16189514, 16713569]; LNX1 (IP) [PMID 16189514, 16713569]; STK16 (IP) [PMID 16189514]; VTA1 (Y2H) [PMID 16189514, 17145710]; RPIA (Y2H) [PMID 16189514]; RPIA (Y2H) [PMID 16189514]